β-alanine biosynthesis III

1 reaction in ModelSEED biochemistry, ordered through shared intermediates.

1. L-aspartate 1-carboxy-lyase (beta-alanine-forming) (rxn00346): L-Aspartate + H+ => CO2 + beta-Alanine. EC 4.1.1.11, 4.1.1.15; dG'0 -3.1 +/- 0.9 kcal/mol (Group contribution)

Classes: Coenzyme A Biosynthesis; Other Amino Acid Biosynthesis; Amino Acid Biosynthesis; Vitamin Biosynthesis; Cofactor, Prosthetic Group, Electron Carrier, and Vitamin Biosynthesis

Contained in: superpathway of coenzyme A biosynthesis I (bacteria)